JBIR-78, JBIR-95 biosynthetic gene cluster from Kibdelosporangium sp. AK-AA56 (MIBiG BGC0001628)

Organism: Kibdelosporangium sp. AK-AA56 (NCBI taxon 1962669)
Biosynthetic class: NRPS, Type I
Locus: LC217607.1
Annotation: completeness unknown, quality questionable.

Compounds
- JBIR-78: C40H55N7O12, 825.3909 Da; SMILES CC(C)[C@H](O)[C@@H](NC(=O)[C@H](C)NC(=O)[C@@H](CC(O)=O)NC(=O)[C@@H](NC(=O)CC1=CC=CC=C1)C(C)C)C(=O)NCC(=O)N[C@H](C)C(=O)N[C@@H](CC1=CC=CC=C1)C(O)=O; database ids npatlas:NPA06138
- JBIR-95: C39H55N7O13S, 861.3579 Da; SMILES CC(C)[C@H](O)[C@@H](NC(=O)[C@H](C)NC(=O)[C@@H](CS(O)(=O)=O)NC(=O)[C@@H](NC(=O)CC1=CC=CC=C1)C(C)C)C(=O)NCC(=O)N[C@H](C)C(=O)N[C@@H](CC1=CC=CC=C1)C(O)=O; database ids npatlas:NPA0864

Assembly line
Modules named Unk have no recorded position, so they may be out of order or listed twice.
Module Unk01 on orf4 (NRPS type1): adenylation selecting valine [Structure-based inference; Heterologous expression]
Module Unk02 on orf4 (NRPS type1): adenylation selecting aspartic acid, cysteic acid [Structure-based inference [PMID 28505407]]
Module Unk03 on orf5 (NRPS type1): adenylation selecting alanine [Structure-based inference [PMID 28505407]]
Module Unk04 on orf5 (NRPS type1): adenylation selecting leucine [Structure-based inference [PMID 28505407]]
Module Unk05 on orf6 (NRPS type1): adenylation selecting glycine [Structure-based inference [PMID 28505407]]
Module Unk06 on orf6 (NRPS type1): adenylation selecting alanine [Structure-based inference [PMID 28505407]]
Module Unk07 on orf6 (NRPS type1): adenylation selecting phenylalanine [Structure-based inference [PMID 28505407]]

Genes, in cluster order
- orf1 (BAX89995.1): pyruvate dehydrogenase complex, E1 beta and E2 units
- orf2 (BAX89996.1): pyruvate dehydrogenase complex, E1 alpha unit. predicted role: biosynthetic, additional; domains DXP_synthase_N
- orf3 (BAX89997.1): cysteic acid synthase. predicted role: biosynthetic, additional; domains PALP
- orf4 (BAX89998.1): Non-ribosomal peptide synthetase. predicted role: biosynthetic; domain order Condensation_Starter - AMP-binding - PCP - Condensation_LCL - AMP-binding - PCP - Epimerization - TIGR01720
- orf5 (BAX89999.1): Non-ribosomal peptide synthetase. predicted role: biosynthetic; domain order NRPS-COM_Nterm - Cglyc - AMP-binding - PCP - Condensation_LCL - AMP-binding - PCP - Epimerization - TIGR01720
- orf6 (BAX90000.1): Non-ribosomal peptide synthetase. predicted role: biosynthetic; domain order Cglyc - AMP-binding - PCP - Condensation_LCL - AMP-binding - PCP - Epimerization - TIGR01720 - Cglyc - AMP-binding - PCP - Thioesterase
- orf7 (BAX90001.1): MbtH domain protein. predicted role: biosynthetic, additional
- orf8 (BAX90002.1): Cytochrome P450. predicted role: biosynthetic, additional; domains p450
- orf9 (BAX90003.1): hypothetical protein

References: PMID 28505407